Cysteine and methionine metabolism (pathway)

ModelSEED model template for mycobacteria. Each reaction is followed by the functional roles that bring it into a model.

S-Adenosyl-L-methionine <=> H+ + 5-Methylthioadenosine + 1-Aminocyclopropane-1-carboxylate (rxn00128; conditional)
  requires: 1-aminocyclopropane-1-carboxylate synthase (EC 4.4.1.14)
H2O + 5-Methylthioadenosine <=> Adenine + 5-Methylthio-D-ribose (rxn01021; conditional)
  requires: (S-adenosylhomocysteine nucleosidase (EC 3.2.2.9) AND 5'-methylthioadenosine nucleosidase (EC 3.2.2.16)) OR adenosylhomocysteine nucleosidase (EC 3.2.2.9)
ATP + 5-Methylthio-D-ribose <=> ADP + H+ + methylthioribose-1-phosphate (rxn02894; conditional)
  requires: 5-methylthioribose kinase (EC 2.7.1.100) OR S-methyl-5-thioribose kinase (EC 2.7.1.100)
methylthioribose-1-phosphate <=> methylthioribulose-1-phosphate (rxn03057; conditional)
  requires: Methylthioribose-1-phosphate isomerase (EC 5.3.1.23)
methylthioribulose-1-phosphate => H2O + 2,3-diketo5-methylthio-1-phosphopentane (rxn05104; conditional)
  requires: Methylthioribulose-1-phosphate dehydratase (EC 4.2.1.109)
2,3-diketo5-methylthio-1-phosphopentane <=> 2-Hydroxy-3-keto-5-methylthiopentenyl-1-phosphate (rxn05105; conditional)
  requires: 2,3-diketo-5-methylthiopentyl-1-phosphate enolase OR 2,3-diketo-5-methylthiopentyl-1-phosphate enolase-phosphatase (EC 3.1.3.77)
H2O + 2-Hydroxy-3-keto-5-methylthiopentenyl-1-phosphate => Phosphate + 1,2-dihydroxy-3-keto-5-methylthiopentene (rxn05106; conditional)
  requires: 2,3-diketo-5-methylthiopentyl-1-phosphate enolase-phosphatase (EC 3.1.3.77) OR 2-hydroxy-3-keto-5-methylthiopentenyl-1-phosphate phosphatase
O2 + 1,2-dihydroxy-3-keto-5-methylthiopentene <=> Formate + H+ + CO + 3-Methylthiopropionate (rxn05091; conditional)
  requires: acireductone dioxygenase (Ni2+-requiring) (EC 1.13.11.53)
H2O + S-Adenosyl-homocysteine <=> Homocysteine + Adenosine (rxn00141; conditional)
  requires: Adenosylhomocysteinase (EC 3.3.1.1)
S-Adenosyl-L-methionine + Homocysteine => S-Adenosyl-homocysteine + L-Methionine + H+ (rxn00452; conditional)
  requires: Homocysteine S-methyltransferase (EC 2.1.1.10)
H2O + ATP + L-Methionine => Phosphate + PPi + S-Adenosyl-L-methionine (rxn00126; conditional)
  requires: Archaeal S-adenosylmethionine synthetase (EC 2.5.1.6) OR S-adenosylmethionine synthetase (EC 2.5.1.6)
H2O + S-Adenosyl-homocysteine <=> Adenine + S-Ribosylhomocysteine (rxn00143; conditional)
  requires: (S-adenosylhomocysteine nucleosidase (EC 3.2.2.9) AND 5'-methylthioadenosine nucleosidase (EC 3.2.2.16)) OR adenosylhomocysteine nucleosidase (EC 3.2.2.9)
Phosphate + 5-Methylthioadenosine <=> Adenine + methylthioribose-1-phosphate (rxn01022; conditional)
  requires: 5'-methylthioadenosine phosphorylase (EC 2.4.2.28)
Acetyl-CoA + L-Serine => CoA + O-Acetyl-L-serine (rxn00423; conditional)
  requires: Serine acetyltransferase (EC 2.3.1.30)
H2S + O-Acetyl-L-serine => Acetate + L-Cysteine (rxn00649; conditional)
  requires: Cysteine synthase (EC 2.5.1.47) OR Cysteine synthase B (EC 2.5.1.47)
H2O + L-Cysteine => NH3 + Pyruvate + H+ + H2S (rxn00566; conditional)
  requires: Cystathionine gamma-lyase (EC 4.4.1.1) OR Cystathionine beta-lyase (EC 4.4.1.8)
Sulfite + L-Cysteine <=> H+ + H2S + L-Cysteate (rxn00651; conditional)
2-Oxoglutarate + L-Cysteine <=> L-Glutamate + Mercaptopyruvate (rxn00647; conditional)
L-Glutamate + 4-methylthio 2-oxobutyrate <=> 2-Oxoglutarate + L-Methionine (rxn05108; conditional)
  requires: Glutamine-dependent 2-keto-4-methylthiobutyrate transaminase OR tyrosine transaminase (EC 2.6.1.5)
H2O + O2 + L-Methionine <=> NH3 + H2O2 + 4-methylthio 2-oxobutyrate (rxn00450; conditional)
L-Serine <=> H2O + Dehydroalanine (rxn00426; conditional)
2 GSH + L-Cystine <=> 2 L-Cysteine + Oxidized glutathione (rxn00826; conditional)
L-Cysteine <=> D-Cysteine (rxn00652; conditional)
2 GSH + Homocystine <=> Oxidized glutathione + 2 Homocysteine (rxn00956; conditional)
Homocysteine + 5-Methyltetrahydrofolate <=> L-Methionine + Tetrahydrofolate (rxn00693; conditional)
  requires: 5-methyltetrahydrofolate--homocysteine methyltransferase (EC 2.1.1.13) OR Methionine synthase activation domain (EC 2.1.1.13)
H2O + L-Methionine <=> NH3 + 2-Oxobutyrate + MTTL (rxn00456; conditional)
Acetyl-CoA + L-Homoserine => CoA + O-Acetyl-L-homoserine (rxn01303; conditional)
  requires: Homoserine O-acetyltransferase (EC 2.3.1.31)
H2S + O-Acetyl-L-homoserine => Acetate + Homocysteine (rxn00952; conditional)
  requires: O-acetylhomoserine sulfhydrylase (EC 2.5.1.49)
Homocysteine + 5-Methyltetrahydropteroyltri-L-glutamate <=> L-Methionine + Tetrahydropteroyltri-L-glutamate (rxn03052; conditional)
  requires: 5-methyltetrahydropteroyltriglutamate--homocysteine methyltransferase (EC 2.1.1.14)
H2O + L-Methionine + trdox <=> L-Methionine S-oxide + trdrd (rxn06077; conditional)
  requires: Peptide methionine sulfoxide reductase MsrA (EC 1.8.4.11) OR L-methionine (R)-S-oxide reductase (EC 1.8.4.14)
H2S2O3 + O-Acetyl-L-homoserine + trdrd => Acetate + H+ + Sulfite + Homocysteine + trdox (rxn06078; conditional)
  requires: O-acetylhomoserine sulfhydrylase (EC 2.5.1.49)
H2O + L-Cystathionine => NH3 + Pyruvate + Homocysteine (rxn15166; gapfilling)
H2O + D-Cysteine <=> NH3 + Pyruvate + H+ + H2S (rxn01365; conditional)
Succinyl-CoA + L-Homoserine => CoA + O-Succinyl-L-homoserine (rxn01304; conditional)
  requires: Homoserine O-succinyltransferase (EC 2.3.1.46)
H2O + O-Succinyl-L-homoserine => NH3 + Succinate + H+ + 2-Oxobutyrate (rxn00740; conditional)
  requires: Cystathionine gamma-synthase (EC 2.5.1.48)
H2O + L-Cystine <=> NH3 + Pyruvate + Thiocysteine (rxn01735; conditional)
Sulfite + Mercaptopyruvate <=> Pyruvate + H2S2O3 (rxn02229; conditional)
NAD + 3-Mercaptolactate <=> NADH + H+ + Mercaptopyruvate (rxn02228; conditional)
  requires: L-lactate dehydrogenase (EC 1.1.1.27)
2-Oxoglutarate + L-Cysteine <=> Mercaptopyruvate + DL-Glutamate (rxn15090; gapfilling)
2-Oxoglutarate + L-Cysteine <=> D-Glutamate + Mercaptopyruvate (rxn15091; gapfilling)
H2O + NAD + 3-Sulfinoalanine <=> NADH + NH3 + H+ + 3-Sulfinopyruvate (rxn01905; conditional)
H2O + 3-Sulfinopyruvate <=> Pyruvate + Sulfite (rxn15497; gapfilling)
NAD + (S)-3-Sulfolactate <=> NADH + H+ + 3-Sulfopyruvate (rxn03963; conditional)
  requires: (R)-2-hydroxyacid dehydrogenase (EC 1.1.1.272)
NADP + (2R)-3-Sulfolactate <=> NADPH + H+ + 3-Sulfopyruvate (rxn04935; conditional)
  requires: (R)-2-hydroxyacid dehydrogenase (EC 1.1.1.272)
2-Oxoglutarate + L-Cysteate <=> L-Glutamate + 3-Sulfopyruvate (rxn01757; conditional)
2-Oxoglutarate + 3-Sulfinoalanine <=> L-Glutamate + 3-Sulfinopyruvate (rxn01906; conditional)
S-Adenosyl-L-methionine + DNA cytosine => S-Adenosyl-homocysteine + H+ + DNA 5-methylcytosine (rxn06799; conditional)
  requires: SAM-dependent methlytransferase YrrT OR SAM-dependent methlytransferase UbiG
3-Sulfolactate <=> Pyruvate + Sulfite (rxn07449; conditional)
H2O + L-Cysteate <=> NH3 + Pyruvate + Sulfite (rxn07450; conditional)
(S)-3-Sulfolactate <=> Pyruvate + Sulfite (rxn15695; gapfilling)
(2R)-3-Sulfolactate <=> Pyruvate + Sulfite (rxn15696; gapfilling)
H2S2O3 + O-Acetyl-L-serine <=> Acetate + H+ + S-sulfocysteine (rxn02246; conditional)
L-Cysteine + O-Acetyl-L-homoserine <=> Acetate + H+ + Cystathionine (rxn02302; conditional)
  requires: Cystathionine gamma-synthase (EC 2.5.1.48)
O2 + L-Ascorbate + H+ + 1-Aminocyclopropane-1-carboxylate <=> 2 H2O + CO2 + HCN + Dehydroascorbate + Ethylene (rxn04992; conditional)
H+ + H2S + phosphoserine <=> Phosphate + L-Cysteine (rxn05035; conditional)
L-Cysteine + O-Succinyl-L-homoserine <=> Succinate + H+ + L-Cystathionine (rxn15395; gapfilling)
O2 + 1,2-dihydroxy-3-keto-5-methylthiopentene => Formate + 2 H+ + 4-methylthio 2-oxobutyrate (rxn05092; conditional)
  requires: 1,2-dihydroxy-3-keto-5-methylthiopentene dioxygenase (EC 1.13.11.54) OR acireductone dioxygenase [iron(II)-requiring] (EC 1.13.11.54)
H2O + 2,3-diketo5-methylthio-1-phosphopentane <=> Phosphate + 1,2-dihydroxy-3-keto-5-methylthiopentene (rxn05107; conditional)
H2S + O-Succinyl-L-homoserine => Succinate + Homocysteine (rxn05957; conditional)
  requires: O-succinylhomoserine sulfhydrylase (EC 4.2.99.9)
L-Cysteine + O-Acetyl-L-homoserine <=> Acetate + H+ + L-Cystathionine (rxn28338; gapfilling)
H2S2O3 + O-Acetyl-L-serine <=> Acetate + H+ + L-Selenocysteine (rxn34662; gapfilling)